Slc2a1 (solute carrier family 2 member 1)
Rattus norvegicus, PhosphoSitePlus regulatory sites

Protein type: Membrane protein, integral; Membrane protein, multi-pass; Transporter; Transporter, SLC family
UniProt: P11167

Modified sites with a known effect (1):
- S226 phosphorylation: NEENRAKsVLKKLRG | domain Sugar_tr | function: activity, induced | note: glucose uptake | PMID 25982116
